Organism: Mus musculus
Source: miRTarBase
Content: experimentally tested microRNA to target interactions; genes are those of the organism named

Repressed targets with strong evidence (2):
- Abca1 (ATP-binding cassette, sub-family A member 1): Luciferase reporter assay, qRT-PCR, Western blot; qRT-PCR, Western blot; PMID 27139226, 26427794
- Arg1 (arginase, liver): Luciferase reporter assay, qRT-PCR, Western blot; PMID 26517695

microRNA: mmu-miR-33-3p
